Smad4: innate immunity interactions
Curated in InnateDB. Organism: Mus musculus.

Complex of 3 interactors (physical association). anti tag coimmunoprecipitation, fibroblast, kidney cell line, PMID 9346908
Map3k7 physically interacts with Smad4 (physical interaction). coimmunoprecipitation, kidney cell line, PMID 15911626
Smad2 interacts with Smad4 (physical association). anti bait coimmunoprecipitation, fibroblast, embryonic fibroblast cell line, PMID 18764783; affinity chromatography technology, PMID 12672795; affinity chromatography technology, PMID 14764653; affinity chromatography technology, PMID 17452626; proximity ligation assay, PMID 22442258; affinity chromatography technology, PMID 21145499; affinity chromatography technology, PMID 23973329
Smad4 interacts with Fshb (physical association; Fshb dna). electrophoretic mobility supershift assay, gonadotrophic cell, PMID 16461939; affinity chromatography technology, gonadotrophic cell, PMID 16461939
Smad4 interacts with Smad1 (physical association). anti tag coimmunoprecipitation, epithelial cell, cervical cancer cell line, PMID 19661464
Smad4 interacts with Smad5 (physical association). anti tag coimmunoprecipitation, epithelial cell, cervical cancer cell line, PMID 19661464
Smad4 physically interacts with Cdh1 (physical interaction; Cdh1 dna). chromatin immunoprecipitation assays, epithelial cell, palate, PMID 17452626
Smad4 physically interacts with Lef1 (physical interaction). coimmunoprecipitation, epithelial cell, palate, PMID 17452626
Smad4 physically interacts with Smad2 (physical interaction). coimmunoprecipitation, epithelial cell, palate, PMID 17452626